bisphenol A + NADH + O2 + H(+) = 2,2-bis(4-hydroxyphenyl)-1-propanol + NAD(+) + H2O
Rhea reaction RHEA:31567

Left side:
- bisphenol A: CHEBI:33216; formula C15H16O2, charge 0; SMILES CC(C)(c1ccc(O)cc1)c1ccc(O)cc1
- NADH [NADH(2−)]: CHEBI:57945; formula C21H27N7O14P2, charge -2; SMILES NC(=O)C1=CN([C@@H]2O[C@H](COP(=O)([O-])OP(=O)([O-])OC[C@H]3O[C@@H](n4cnc5c(N)ncnc54)[C@H](O)[C@@H]3O)[C@@H](O)[C@H]2O)C=CC1
- O2 [dioxygen]: CHEBI:15379; formula O2, charge 0; SMILES O=O
- H(+) [hydron]: CHEBI:15378; formula H, charge 1; SMILES [H+]
Right side:
- 2,2-bis(4-hydroxyphenyl)-1-propanol [2,2-bis(4-hydroxyphenyl)propan-1-ol]: CHEBI:33613; formula C15H16O3, charge 0; SMILES CC(CO)(c1ccc(O)cc1)c1ccc(O)cc1
- NAD(+) [NAD(1−)]: CHEBI:57540; formula C21H26N7O14P2, charge -1; SMILES NC(=O)c1ccc[n+]([C@@H]2O[C@H](COP(=O)([O-])OP(=O)([O-])OC[C@H]3O[C@@H](n4cnc5c(N)ncnc54)[C@H](O)[C@@H]3O)[C@@H](O)[C@H]2O)c1
- H2O [water]: CHEBI:15377; formula H2O, charge 0; SMILES O
Reaction SMILES (left to right): CC(C)(C1=CC=C(O)C=C1)C1=CC=C(O)C=C1.NC(=O)C1=CN([C@@H]2O[C@H](COP(=O)([O-])OP(=O)([O-])OC[C@H]3O[C@@H](N4C=NC5=C4N=CN=C5N)[C@H](O)[C@@H]3O)[C@@H](O)[C@H]2O)C=CC1.O=O.[H+]>>CC(CO)(C1=CC=C(O)C=C1)C1=CC=C(O)C=C1.NC(=O)C1=CC=C[N+]([C@@H]2O[C@H](COP(=O)([O-])OP(=O)([O-])OC[C@H]3O[C@@H](N4C=NC5=C4N=CN=C5N)[C@H](O)[C@@H]3O)[C@@H](O)[C@H]2O)=C1.[H]O[H]
Status: approved, chemically balanced.
Cross-references: KEGG R06884
Comment: UM-BBD reaction: r0861

Literature: PMID:8125948
